Caption: Figure
Paper: Sterol profiling of Leishmania parasites using a new HPLC-tandem mass spectrometry-based method and antifungal azoles as chemical probes reveals a key intermediate sterol that supports a branched ergosterol biosynthetic pathway. Mei Feng, et al. Int J Parasitol Drugs Drug Resist. 2022 Dec;20:27-42. PMC9418051, AF1
Pathway figure: Sterol profiling of Leishmania parasites using a new HPLC-tandem mass spectrometry-based method and antifungal azoles as chemical probes reveals a key intermediate sterol that supports a branched ergosterol biosynthetic pathway
